Organism: Homo sapiens

Regulation collected from pathway and interaction resources:
TP63 (Tumor protein 63) induces transcription of [this gene product] [SIGNOR; PMID 28595999]
Small molecules without a cited paper, each acts on [this gene product]: 60838 [CancerDrugsDB]
Binding partners, no direction known: ATG4B [HPRD, SPIKE; PMID 16169070]; KBTBD7 [HPRD, SPIKE; PMID 16169070]; LUC7L2 [HPRD, SPIKE; PMID 16169070]; SQSTM1 [HPRD, SPIKE; PMID 16169070]

Intercellular roles and location: intracellular, transmembrane, transmembrane predicted

Target: SYNE3
Identifier: Q6ZMZ3
Protein name: Nesprin-3